Organism: Pseudomonas aeruginosa PAO1
Location: Unknown
General function: oxidation-reduction process
Specific function: oxidoreductase activity, oxidoreductase activity, acting on paired donors, with incorporation or reduction of molecular oxygen, 2-oxoglutarate as one donor, and incorporation of one atom each of oxygen into both donors

## Gene Ontology
Function: oxidoreductase activity; oxidoreductase activity, acting on paired donors, with incorporation or reduction of molecular oxygen, 2-oxoglutarate as one donor, and incorporation of one atom each of oxygen into both donors
Process: oxidation-reduction process

Protein: hypothetical protein (PA3306)